Regulated entity: FASTKD5
Type: protein
Organism: Homo sapiens
Identifier: Q7L8L6
Protein name: Non-canonical pre-mRNAs endonuclease FASTKD5, mitochondrial

Curated causal relations that act on it:
- GRSF1 (G-rich sequence factor 1) represses the expression of FASTKD5 by transcriptional regulation (indirect).
  Evidence (PMID 25683715; Homo sapiens): DHX30 siRNA treatment resulted in an increase of FASTKD2 levels, and FASTKD5 was increased in cells treated with siRNA for GRSF1.